Pathway figure: Molecular Mechanisms of Acute Organophosphate Nephrotoxicity
Paper: Molecular Mechanisms of Acute Organophosphate Nephrotoxicity. Vladislav E. Sobolev, et al. Int J Mol Sci. 2022 Aug;23(16):8855. PMC9407954, F4

Caption: OP-induced nephrotoxicity pathway mediated by MAPK signalling. Abbreviations: OPs: organophosphates, ERK: extracellular-signal-regulated protein kinase, NF-Kβ: nuclear transcription factor kappa-β, ROS: reactive oxygen species.
